Hydroxyproline
Mus musculus, Comparative Toxicogenomics Database, MeSH D006909

Effects on cell and tissue processes:
- Berberine inhibits the reaction [[Particulate Matter affects 4-hydroxyproline metabolic process] which results in increased abundance of Hydroxyproline], in Blood (PMID 37839514)
- [Cyclophosphamide co-treated with Methylprednisolone] inhibits the reaction [[Paraquat affects 4-hydroxyproline metabolic process] which results in increased abundance of Hydroxyproline], in Serum (PMID 33737140)
- [Paraquat affects 4-hydroxyproline metabolic process] which results in increased abundance of Hydroxyproline, in Serum (PMID 33737140)
- [Particulate Matter affects 4-hydroxyproline metabolic process] which results in increased abundance of Hydroxyproline, in Blood (PMID 37839514)
- sodium boranocarbonate inhibits the reaction [[Paraquat affects 4-hydroxyproline metabolic process] which results in increased abundance of Hydroxyproline], in Serum (PMID 33737140)
- tricarbonylchloro(glycinato)ruthenium(II) inhibits the reaction [[Paraquat affects 4-hydroxyproline metabolic process] which results in increased abundance of Hydroxyproline], in Serum (PMID 33737140)
- [Diquat affects amino acid metabolic process] which results in decreased abundance of Hydroxyproline, in Kidney (PMID 36851058)
- [Doxorubicin affects amino acid metabolic process] which results in decreased abundance of Hydroxyproline, in Heart (PMID 36100043)
- 2-(4-morpholinyl)-8-phenyl-4H-1-benzopyran-4-one inhibits the reaction [[[Silicon Dioxide results in increased abundance of Silicon] which results in increased collagen biosynthetic process] which results in increased abundance of Hydroxyproline], in Lung (PMID 39353502)
- AGER protein affects the reaction [[Silicon Dioxide results in increased collagen biosynthetic process] which results in increased abundance of Hydroxyproline], in Lung (PMID 39800143)
- [Bleomycin results in increased collagen biosynthetic process] which results in increased abundance of Hydroxyproline, in Lung (PMID 31884830)
- [Carbon Tetrachloride results in increased collagen biosynthetic process] which results in increased abundance of Hydroxyproline, in Liver (PMID 38936533)
- cryptotanshinone inhibits the reaction [[Carbon Tetrachloride results in increased collagen biosynthetic process] which results in increased abundance of Hydroxyproline], in Liver (PMID 38936533)
- Glycyrrhizic Acid inhibits the reaction [[Silicon Dioxide results in increased collagen biosynthetic process] which results in increased abundance of Hydroxyproline], in Lung (PMID 39800143)
- MIR182 affects the reaction [[Bleomycin results in increased collagen biosynthetic process] which results in increased abundance of Hydroxyproline], in Lung (PMID 31884830)
- [[Silicon Dioxide results in increased abundance of Silicon] which results in increased collagen biosynthetic process] which results in increased abundance of Hydroxyproline, in Lung (PMID 39353502)
- [Silicon Dioxide results in increased collagen biosynthetic process] which results in increased abundance of Hydroxyproline, in Lung (PMID 39800143)
- stattic inhibits the reaction [[Carbon Tetrachloride results in increased collagen biosynthetic process] which results in increased abundance of Hydroxyproline], in Liver (PMID 38936533)
- [3,4,5,3',4'-pentachlorobiphenyl results in increased collagen fibril organization] which results in increased abundance of Hydroxyproline, in Liver (PMID 39197524)
- [[Air Pollutants results in increased abundance of Particulate Matter] which results in increased collagen fibril organization] which results in increased abundance of Hydroxyproline, in Lung (PMID 33780121)
- [arsenite results in increased collagen fibril organization] which results in increased abundance of Hydroxyproline, in Lung (PMID 39405678)
- [bisphenol A results in increased collagen fibril organization] which results in increased abundance of Hydroxyproline, in Mammary Glands, Animal (PMID 32370801)
- [Bleomycin results in increased collagen fibril organization] which results in increased abundance of Hydroxyproline, in Lung (PMID 39405678)
- [Carbon Tetrachloride results in increased collagen fibril organization] which results in increased abundance of Hydroxyproline, in Liver (PMID 38348705, 38925513)
- Colchicine inhibits the reaction [[Carbon Tetrachloride results in increased collagen fibril organization] which results in increased abundance of Hydroxyproline], in Liver (PMID 38348705)
- Curcumin inhibits the reaction [[[Ovalbumin co-treated with lipopolysaccharide, Escherichia coli O111 B4] results in increased collagen fibril organization] which results in increased abundance of Hydroxyproline], in Lung (PMID 34998855)
- [Dexamethasone co-treated with Curcumin] inhibits the reaction [[[Ovalbumin co-treated with lipopolysaccharide, Escherichia coli O111 B4] results in increased collagen fibril organization] which results in increased abundance of Hydroxyproline], in Lung (PMID 34998855)
- dioscin inhibits the reaction [[[Ovalbumin co-treated with Aluminum Hydroxide] results in increased collagen fibril organization] which results in increased abundance of Hydroxyproline], in Lung (PMID 35481609)
- [Isoproterenol results in increased collagen fibril organization] which results in increased abundance of Hydroxyproline, in Myocardium (PMID 37016276)
- lycorine inhibits the reaction [[Carbon Tetrachloride results in increased collagen fibril organization] which results in increased abundance of Hydroxyproline], in Liver (PMID 38925513)
- METTL3 protein affects the reaction [[arsenite results in increased collagen fibril organization] which results in increased abundance of Hydroxyproline], in Lung (PMID 39405678)
- MIR23C mRNA inhibits the reaction [[Silicon Dioxide results in increased collagen fibril organization] which results in increased abundance of Hydroxyproline], in Lung (PMID 29216763)
- [[Ovalbumin co-treated with Aluminum Hydroxide] results in increased collagen fibril organization] which results in increased abundance of Hydroxyproline, in Lung (PMID 35481609)
- [[Ovalbumin co-treated with lipopolysaccharide, Escherichia coli O111 B4] results in increased collagen fibril organization] which results in increased abundance of Hydroxyproline, in Lung (PMID 34998855)
- [[Palm Oil analog co-treated with 3,4,5,3',4'-pentachlorobiphenyl] results in increased collagen fibril organization] which results in increased abundance of Hydroxyproline, in Liver (PMID 39197524)
- [[Palm Oil co-treated with 3,4,5,3',4'-pentachlorobiphenyl] results in increased collagen fibril organization] which results in increased abundance of Hydroxyproline, in Liver (PMID 39197524)
- [Paraquat results in increased collagen fibril organization] which results in increased abundance of Hydroxyproline, in Lung (PMID 30744607)
- [Silicon Dioxide results in increased collagen fibril organization] which results in increased abundance of Hydroxyproline, in Lung (PMID 29216763)
- [Soot results in increased collagen fibril organization] which results in increased abundance of Hydroxyproline, in Lung (PMID 33792148)
- tanshinone inhibits the reaction [[Carbon Tetrachloride results in increased collagen fibril organization] which results in increased abundance of Hydroxyproline], in Liver (PMID 38348705)
- tetramethylpyrazine inhibits the reaction [[Paraquat results in increased collagen fibril organization] which results in increased abundance of Hydroxyproline], in Lung (PMID 30744607)
- Y 27632 inhibits the reaction [[Soot results in increased collagen fibril organization] which results in increased abundance of Hydroxyproline], in Lung (PMID 33792148)
- ANXA6 mRNA affects the reaction [[Carbon Tetrachloride affects collagen metabolic process] which results in increased abundance of Hydroxyproline], in Liver (PMID 35483553)
- [arsenite affects collagen metabolic process] which results in increased abundance of Hydroxyproline, in Lung (PMID 38703806)
- [arsenite affects collagen metabolic process] which results in increased abundance of Hydroxyproline, in Serum (PMID 38703806)
- [Carbon Tetrachloride affects collagen metabolic process] which results in increased abundance of Hydroxyproline, in Liver (PMID 32956689, 35483553)
- [Carbon Tetrachloride results in increased collagen metabolic process] which results in increased abundance of Hydroxyproline, in Liver (PMID 34224798)
- Glutathione inhibits the reaction [[arsenite affects collagen metabolic process] which results in increased abundance of Hydroxyproline], in Serum (PMID 38703806)
- H3B-120 inhibits the reaction [[arsenite affects collagen metabolic process] which results in increased abundance of Hydroxyproline], in Lung (PMID 38703806)
- H3B-120 inhibits the reaction [[arsenite affects collagen metabolic process] which results in increased abundance of Hydroxyproline], in Serum (PMID 38703806)
- PINK1 protein inhibits the reaction [[Silicon Dioxide affects collagen metabolic process] which results in increased abundance of Hydroxyproline], in Lung (PMID 36309172)
- PPIC protein affects the reaction [[Carbon Tetrachloride results in increased collagen metabolic process] which results in increased abundance of Hydroxyproline], in Liver (PMID 34224798)
- [Silicon Dioxide affects collagen metabolic process] which results in increased abundance of Hydroxyproline, in Lung (PMID 36309172)
- Silymarin inhibits the reaction [[Carbon Tetrachloride affects collagen metabolic process] which results in increased abundance of Hydroxyproline], in Liver (PMID 32956689)
- Sodium Benzoate inhibits the reaction [[arsenite affects collagen metabolic process] which results in increased abundance of Hydroxyproline], in Lung (PMID 38703806)
- Sodium Benzoate inhibits the reaction [[arsenite affects collagen metabolic process] which results in increased abundance of Hydroxyproline], in Serum (PMID 38703806)
- Vildagliptin inhibits the reaction [[Carbon Tetrachloride affects collagen metabolic process] which results in increased abundance of Hydroxyproline], in Liver (PMID 32956689)
- alisol B 23-acetate inhibits the reaction [[Carbon Tetrachloride results in increased hydroxyproline transport] which results in increased abundance of Hydroxyproline], in Liver (PMID 37573684)
- [Carbon Tetrachloride results in increased hydroxyproline transport] which results in increased abundance of Hydroxyproline, in Liver (PMID 37573684)
- Colchicine inhibits the reaction [[Carbon Tetrachloride results in increased hydroxyproline transport] which results in increased abundance of Hydroxyproline], in Liver (PMID 37573684)
- pregna-4,17-diene-3,16-dione inhibits the reaction [alisol B 23-acetate inhibits the reaction [[Carbon Tetrachloride results in increased hydroxyproline transport] which results in increased abundance of Hydroxyproline]], in Liver (PMID 37573684)
- [Bleomycin results in increased positive regulation of collagen biosynthetic process] which results in increased abundance of Hydroxyproline, in Lung (PMID 27153807)
- [Carbon Tetrachloride results in increased positive regulation of collagen biosynthetic process] which results in increased abundance of Hydroxyproline, in Liver, Hepatocytes (PMID 33069761)
- CXCL14 mRNA promotes the reaction [[Carbon Tetrachloride results in increased positive regulation of collagen biosynthetic process] which results in increased abundance of Hydroxyproline], in Liver, Hepatocytes (PMID 33069761)
- GPR137B-PS mRNA promotes the reaction [[Carbon Tetrachloride results in increased positive regulation of collagen biosynthetic process] which results in increased abundance of Hydroxyproline], in Liver, Hepatocytes (PMID 33069761)
- lenabasum inhibits the reaction [[Bleomycin results in increased positive regulation of collagen biosynthetic process] which results in increased abundance of Hydroxyproline], in Lung (PMID 27153807)
- [Bleomycin results in increased protein oxidation] which results in increased abundance of Hydroxyproline, in Lung (PMID 34153405)
- icaritin inhibits the reaction [[Bleomycin results in increased protein oxidation] which results in increased abundance of Hydroxyproline], in Lung (PMID 34153405)
